MNXR105154: Urea reversible transport via proton symport 2 H

Reaction: 2 PMF (MNXM01) [side 1] + urea (MNXM117) [side 1] = 2 PMF (MNXM01) [side 2] + urea (MNXM117) [side 2]
Mass and charge balanced. Transport between compartments.
Compounds:
- PMF (MNXM01; mnx:PMF), H, charge 1, SMILES [H+]
- urea (MNXM117; chebi:16199), CH4N2O, charge 0, SMILES [H]N([H])C(=O)N([H])[H]

The same reaction in each source database:
- BiGG UREA2t2 (Urea reversible transport via proton symport 2 H): 2 H+ [cytosol] + Urea CH4N2O [cytosol] = 2 H+ [extracellular] + Urea CH4N2O [extracellular]
- BiGG UREA2t2pp (Urea reversible transport via proton symport 2 H): 2 H+ [cytosol] + Urea CH4N2O [cytosol] = 2 H+ [periplasm] + Urea CH4N2O [periplasm]
- ModelSEED rxn09653 (Urea active transporter; DUR3; urea reversible transport via proton symport (2 H+)): 2 H+ [outside] + Urea [outside] = 2 H+ [inside] + Urea [inside]
